Esr1, estrogen receptor 1 (Rattus norvegicus)
=============================================

Lipid-related gene in the LIPID MAPS Proteome Database (LMP012446). Gene ID 24890. UniProt P06211.

Synonyms: Esr; ER-alpha; RNESTROR;
Alternate names: estrogen receptor; Er alpha; estradiol receptor; estrogen receptor protein; estrogen receptor 1 (alpha); estrogen receptor alpha variant delta 4; nuclear receptor subfamily 3 group A member 1; estrogen receptor alpha c-terminus splice variant 1-2;
Map Location: 1q12
Summary: acts as a transcriptional activator when bound to estrogen; may play a role in myocardial regulation [RGD, Feb 2006]
Function: Nuclear hormone receptor. The steroid hormones and their receptors are involved in the regulation of eukaryotic gene expression and affect cellular proliferation and differentiation in target tissues. Ligand-dependent nuclear transactivation involves either direct homodimer binding to a palindromic estrogen response element (ERE) sequence or association with other DNA- binding transcription factors, such as AP-1/c-Jun, c-Fos, ATF-2, Sp1 and Sp3, to mediate ERE-independent signaling. Ligand binding induces a conformational change allowing subsequent or combinatorial association with multiprotein coactivator complexes through LXXLL motifs of their respective components. Mutual transrepression occurs between the estrogen receptor (ER) and NF- kappa-B in a cell-type specific manner. Decreases NF-kappa-B DNA- binding activity and inhibits NF-kappa-B-mediated transcription from the IL6 promoter and displace RELA/p65 and associated coregulators from the promoter. Recruited to the NF-kappa-B response element of the CCL2 and IL8 promoters and can displace CREBBP. Present with NF-kappa-B components RELA/p65 and NFKB1/p50 on ERE sequences. Can also act synergistically with NF-kappa-B to activate transcription involving respective recruitment adjacent response elements; the function involves CREBBP. Can activate the transcriptional activity of TFF1. Also mediates membrane-initiated estrogen signaling involving various kinase cascades. Essential for MTA1-mediated transcriptional regulation of BRCA1 and BCAS3 (By similarity)
Ptm: Dimethylated by PRMT1 at Arg-265. The methylation may favor cytoplasmic localization (By similarity)
Ptm: Palmitoylated at Cys-452 by ZDHHC7 and ZDHHC21. This modification is required for plasma membrane targeting and for rapid intracellular signaling via ERK and AKT kinases and cAMP generation, but not for signaling mediated by the nuclear hormone receptor (By similarity)
Ptm: Phosphorylated by cyclin A/CDK2 and CK1. Phosphorylation probably enhances transcriptional activity. Dephosphorylation at Ser-123 by PPP5C inhibits its transactivation activity (By similarity)
Ptm: Ubiquitinated. Deubiquitinated by OTUB1 (By similarity)
Similarity: Belongs to the nuclear hormone receptor family. NR3 subfamily
Similarity: Contains 1 nuclear receptor DNA-binding domain
Subcellular Location: Nucleus {ECO:0000255 PROSITE- ProRule:PRU00407}. Cytoplasm . Golgi apparatus {ECO:0000250}. Cell membrane . Note=Colocalizes with ZDHHC7 and ZDHHC21 in the Golgi apparatus where most probably palmitoylation occurs. Associated with the plasma membrane when palmitoylated
Subunit: Interacts with BCAS3. Binds DNA as a homodimer (By similarity). Can form a heterodimer with ESR2 (By similarity). Interacts with coactivator NCOA5. Interacts with NCOA7; the interaction is ligand-inducible. Interacts with AKAP13, CUEDC2, HEXIM1, KDM5A, MAP1S, PELP1, SMARD1, and UBE1C. Interacts with MUC1; the interaction is stimulated by 7 beta-estradiol (E2) and enhances ERS1-mediated transcription. Interacts with DNTTIP2, and UIMC1. Interacts with KMT2D/MLL2. Interacts with ATAD2; the interaction is enhanced by estradiol. Interacts with KIF18A and LDB1. Interacts with RLIM (via its C-terminus). Interacts with MACROD1. Interacts with SH2D4A and PLCG. Interacts with SH2D4A; the interaction blocks binding to PLCG and inhibits estrogen- induced cell proliferation. Interacts with DYNLL1. Interacts with CCDC62; the interaction requires estradiol and appears to enhance the transcription of target genes. Interacts with NR2C1; the interaction prevents homodimerization of ESR1 and suppresses its transcriptional activity and cell growth. Interacts with DYX1C1. Interacts with PRMT2. Interacts with PI3KR1 or PIK3R2, SRC and PTK2/FAK1. Interacts with RBFOX2. Interacts with EP300; the interaction is estrogen-dependent and enhanced by CITED1. Interacts with CITED1; the interaction is estrogen-dependent (By similarity). Interacts with FAM120B, FOXL2, PHB2 and SLC30A9. Interacts with coactivators NCOA3 and NCOA6. Interacts with STK3/MST2 only in the presence of SAV1 and vice-versa. Binds to CSNK1D. Interacts with NCOA2; NCOA2 can interact with ESR1 AF-1 and AF-2 domains simultaneously and mediate their transcriptional synergy. Interacts with DDX5. Interacts with NCOA1; the interaction seems to require a self-association of N-terminal and C-terminal regions. Interacts with ZNF366, DDX17, NFKB1, RELA, SP1 and SP3. Interacts with NRIP1 (By similarity). Interacts with GPER1; the interaction occurs in an estrogen-dependent manner (By similarity)
KEGG pathways: Endocrine and other factor-regulated calcium reabsorption; Estrogen signaling pathway; Prolactin signaling pathway; Proteoglycans in cancer; Thyroid hormone signaling pathway
Reactome pathways: Gene Expression; Generic Transcription Pathway; Nuclear Receptor transcription pathway; Nuclear signaling by ERBB4; Signaling by ERBB4; Signal Transduction
GO function: chromatin binding (ISS); core promoter sequence-specific DNA binding (IDA); DNA binding (IMP); enzyme binding (IPI); estrogen receptor activity (IDA); hormone binding (IDA); protein complex binding (IDA); sequence-specific DNA binding transcription factor activity (IEA); steroid binding (IDA); steroid hormone receptor activity (IDA); type 1 metabotropic glutamate receptor binding (IPI); zinc ion binding (IEA)
GO process: baculum development (IEP); cellular response to estradiol stimulus (IDA); decidualization (IEP); intracellular steroid hormone receptor signaling pathway (IDA); male gonad development (IEP); negative regulation of glucose import (IDA); negative regulation of I-kappaB kinase/NF-kappaB signaling (ISS); negative regulation of neuron death (IDA); negative regulation of sequence-specific DNA binding transcription factor activity (ISS); negative regulation of smooth muscle cell proliferation (IMP); negative regulation of triglyceride metabolic process (IDA); osteoblast development (IEP); phospholipase C-activating G-protein coupled receptor signaling pathway (IDA); positive regulation of cytosolic calcium ion concentration (IDA); positive regulation of epidermal growth factor receptor signaling pathway (IMP); positive regulation of ERK1 and ERK2 cascade (IDA); positive regulation of nitric oxide biosynthetic process (ISS); positive regulation of nitric-oxide synthase activity (ISS); positive regulation of phospholipase C activity (IDA); positive regulation of sequence-specific DNA binding transcription factor activity (ISS); positive regulation of transcription from RNA polymerase II promoter (TAS); regulation of neuron apoptotic process (IDA); response to estradiol (IEP); Sertoli cell development (IEP); Sertoli cell proliferation (IMP); transcription, DNA-templated (IEA)
GO component: cytoplasm (IDA); Golgi apparatus (IEA); mitochondrion (IDA); neuron projection (IDA); nucleus (IDA); perikaryon (IDA); perinuclear region of cytoplasm (IDA); plasma membrane (IDA); protein complex (IDA); terminal bouton (IDA); T-tubule (IDA)
Domains: Nuclear hormone receptor, ligand-binding; Nuclear hormone receptor, ligand-binding, core; Oestrogen receptor; Oestrogen receptor/oestrogen-related receptor; Oestrogen-type nuclear receptor final C-terminal domain; Steroid hormone receptor; Zinc finger, NHR/GATA-type; Zinc finger, nuclear hormone receptor-type